# cardiolipin
Type: small molecule
Organism: Homo sapiens
Identifier: CHEBI:28494

Curated causal relations that act on it:
CRLS1 (Cardiolipin synthase (CMP-forming)) up-regulates cardiolipin (small molecule) by chemical modification.
  Evidence (PMID 16678169; Mus musculus): The mitochondrial phospholipid cardiolipin is synthesized from cytidinediphosphate-diacylglycerol and phosphatidylglycerol, a process catalyzed by the enzyme cardiolipin synthase.

APOH (Beta-2-glycoprotein 1) destabilizes cardiolipin (small molecule) by binding.
  Evidence (PMID 9596664; Homo sapiens): The most relevant physiological role of beta2GPI is supposed to be the regulation of the function of anionic phospholipids like cardiolipin (CL).  Anticardiolipin antibodies or lupus anticoagulants are strongly associated with thrombosis. In these autoimmune diseases with anti-phospholipid antibody syndrome, beta2GPI is a cofactor in the recognition of the phospholipid antigen, CL, by anti-CL antibodies.